RHEA:72027: (E)-sinapaldehyde + L-proline = (E)-nesocodin (alcohol-form) + H2O

Participants:
- (E)-sinapaldehyde: CHEBI:27949; formula C11H12O4, charge 0; SMILES COc1cc(/C=C/C=O)cc(OC)c1O
- L-proline [L-proline zwitterion]: CHEBI:60039; formula C5H9NO2, charge 0; SMILES O=C([O-])[C@@H]1CCC[NH2+]1
- (E)-nesocodin (alcohol-form) [(E)-nesocodin (alcohol-form) zwitterion]: CHEBI:191394; formula C16H19NO5, charge 0; SMILES COc1cc(/C=C/C=[N+]2\CCCC2C(=O)[O-])cc(OC)c1O
- H2O [water]: CHEBI:15377; formula H2O, charge 0; SMILES O
Reaction SMILES (left to right): [H]C(=O)/C=C/C1=CC(OC)=C(O)C(OC)=C1.O=C([O-])[C@@H]1CCC[NH2+]1>>COC1=CC(/C=C/C=[N+]2\CCCC2C(=O)[O-])=CC(OC)=C1O.[H]O[H]
Status: approved, chemically balanced.
Comment: This reaction can occur spontaneously.

Literature: PMID:35074876
